Secondary metabolite biosynthesis in Aspergillus violaceofuscus (strain CBS 115571)

Class: Secondary metabolite biosynthesis

Member: Hybrid PKS-NRPS synthetase pyvA, gene pyvA, UniProt A0A2V5GX43, EC 2.3.1.-, 6.3.2.-
  Function: Hybrid PKS-NRPS synthetase; part of the gene cluster that mediates the biosynthesis of pyranoviolin A, a pyranonigrin analog with a C-3 methoxy group (PubMed:33117309). Initially, the PKS portion of pyvA synthesizes C-10 carbon chain from 5 molecules of malonyl-CoA, which is then condensed with the thiolation (T) domain-bound glycine activated by the adenylation (A) domain (PubMed:33117309). The subsequent chain release by Dieckmann condensation (DKC) could be catalyzed by the TE domain present at the C-terminus of pyvA and/or the alpha/beta hydrolase pyvD, installing the tetramic acid moiety (Probable). The FAD-dependent monooxygenase pyvC next epoxidizes one of the olefins of the polyketide part, and the epoxide ring-opening induces the dihydro-gamma-pyrone ring formation (Probable). The cytochrome P450 monooxygeanse pyvB would be responsible for the 2 consecutive reactions, in which the dihydro-gamma-pyrone is oxidized to gamma-pyrone and C-7 is hydroxylated to yield pyranonigrin F (Probable). Finally, the O-methyltransferase pyvH methylates the C-3 hydroxy group to complete the biosynthesis (Probable).
  Evidence for the pathway: experimental (PMID:33117309)
Member: Cytochrome P450 monooxygenase pyvB, gene pyvB, UniProt A0A2V5GZ95, EC 1.14.14.-
  Cofactors: heme
  Location: Membrane; Single-pass membrane protein
  Function: Cytochrome P450 monooxygenase; part of the gene cluster that mediates the biosynthesis of pyranoviolin A, a pyranonigrin analog with a C-3 methoxy group (PubMed:33117309). Initially, the PKS portion of pyvA synthesizes C-10 carbon chain from 5 molecules of malonyl-CoA, which is then condensed with the thiolation (T) domain-bound glycine activated by the adenylation (A) domain (PubMed:33117309). The subsequent chain release by Dieckmann condensation (DKC) could be catalyzed by the TE domain present at the C-terminus of pyvA and/or the alpha/beta hydrolase pyvD, installing the tetramic acid moiety (Probable). The FAD-dependent monooxygenase pyvC next epoxidizes one of the olefins of the polyketide part, and the epoxide ring-opening induces the dihydro-gamma-pyrone ring formation (Probable). The cytochrome P450 monooxygeanse pyvB would be responsible for the 2 consecutive reactions, in which the dihydro-gamma-pyrone is oxidized to gamma-pyrone and C-7 is hydroxylated to yield pyranonigrin F (Probable). Finally, the O-methyltransferase pyvH methylates the C-3 hydroxy group to complete the biosynthesis (Probable).
  Evidence for the pathway: curator inference (PMID:33117309)
Member: FAD-dependent monooxygenase pyvC, gene pyvC, UniProt A0A2V5GWU4, EC 1.-.-.-
  Cofactors: FAD
  Function: FAD-dependent monooxygenase; part of the gene cluster that mediates the biosynthesis of pyranoviolin A, a pyranonigrin analog with a C-3 methoxy group (PubMed:33117309). Initially, the PKS portion of pyvA synthesizes C-10 carbon chain from 5 molecules of malonyl-CoA, which is then condensed with the thiolation (T) domain-bound glycine activated by the adenylation (A) domain (PubMed:33117309). The subsequent chain release by Dieckmann condensation (DKC) could be catalyzed by the TE domain present at the C-terminus of pyvA and/or the alpha/beta hydrolase pyvD, installing the tetramic acid moiety (Probable). The FAD-dependent monooxygenase pyvC next epoxidizes one of the olefins of the polyketide part, and the epoxide ring-opening induces the dihydro-gamma-pyrone ring formation (Probable). The cytochrome P450 monooxygeanse pyvB would be responsible for the 2 consecutive reactions, in which the dihydro-gamma-pyrone is oxidized to gamma-pyrone and C-7 is hydroxylated to yield pyranonigrin F (Probable). Finally, the O-methyltransferase pyvH methylates the C-3 hydroxy group to complete the biosynthesis (Probable).
  Evidence for the pathway: curator inference (PMID:33117309)
Member: Hydrolase pyvD, gene pyvD, UniProt A0A2V5GSC6, EC 3.1.1.-
  Function: Hydrolase; part of the gene cluster that mediates the biosynthesis of pyranoviolin A, a pyranonigrin analog with a C-3 methoxy group (PubMed:33117309). Initially, the PKS portion of pyvA synthesizes C-10 carbon chain from 5 molecules of malonyl-CoA, which is then condensed with the thiolation (T) domain-bound glycine activated by the adenylation (A) domain (PubMed:33117309). The subsequent chain release by Dieckmann condensation (DKC) could be catalyzed by the TE domain present at the C-terminus of pyvA and/or the alpha/beta hydrolase pyvD, installing the tetramic acid moiety (Probable). The FAD-dependent monooxygenase pyvC next epoxidizes one of the olefins of the polyketide part, and the epoxide ring-opening induces the dihydro-gamma-pyrone ring formation (Probable). The cytochrome P450 monooxygeanse pyvB would be responsible for the 2 consecutive reactions, in which the dihydro-gamma-pyrone is oxidized to gamma-pyrone and C-7 is hydroxylated to yield pyranonigrin F (Probable). Finally, the O-methyltransferase pyvH methylates the C-3 hydroxy group to complete the biosynthesis (Probable).
  Evidence for the pathway: curator inference (PMID:33117309)
Member: FAD-linked oxidoreductase pyvE, gene pyvE, UniProt A0A2V5HCN7, EC 1.1.1.-
  Cofactors: FAD
  Function: FAD-linked oxidoreductase; part of the gene cluster that mediates the biosynthesis of pyranoviolin A, a pyranonigrin analog with a C-3 methoxy group (PubMed:33117309). Initially, the PKS portion of pyvA synthesizes C-10 carbon chain from 5 molecules of malonyl-CoA, which is then condensed with the thiolation (T) domain-bound glycine activated by the adenylation (A) domain (PubMed:33117309). The subsequent chain release by Dieckmann condensation (DKC) could be catalyzed by the TE domain present at the C-terminus of pyvA and/or the alpha/beta hydrolase pyvD, installing the tetramic acid moiety (Probable). The FAD-dependent monooxygenase pyvC next epoxidizes one of the olefins of the polyketide part, and the epoxide ring-opening induces the dihydro-gamma-pyrone ring formation (Probable). The cytochrome P450 monooxygeanse pyvB would be responsible for the 2 consecutive reactions, in which the dihydro-gamma-pyrone is oxidized to gamma-pyrone and C-7 is hydroxylated to yield pyranonigrin F (Probable). Finally, the O-methyltransferase pyvH methylates the C-3 hydroxy group to complete the biosynthesis (Probable).
  Evidence for the pathway: curator inference (PMID:33117309)
Member: Dehydrogenase pyvF, gene pyvF, UniProt A0A2V5GRB0, EC 1.1.-.-
  Cofactors: FAD
  Function: Dehydrogenase; part of the gene cluster that mediates the biosynthesis of pyranoviolin A, a pyranonigrin analog with a C-3 methoxy group (PubMed:33117309). Initially, the PKS portion of pyvA synthesizes C-10 carbon chain from 5 molecules of malonyl-CoA, which is then condensed with the thiolation (T) domain-bound glycine activated by the adenylation (A) domain (PubMed:33117309). The subsequent chain release by Dieckmann condensation (DKC) could be catalyzed by the TE domain present at the C-terminus of pyvA and/or the alpha/beta hydrolase pyvD, installing the tetramic acid moiety (Probable). The FAD-dependent monooxygenase pyvC next epoxidizes one of the olefins of the polyketide part, and the epoxide ring-opening induces the dihydro-gamma-pyrone ring formation (Probable). The cytochrome P450 monooxygeanse pyvB would be responsible for the 2 consecutive reactions, in which the dihydro-gamma-pyrone is oxidized to gamma-pyrone and C-7 is hydroxylated to yield pyranonigrin F (Probable). Finally, the O-methyltransferase pyvH methylates the C-3 hydroxy group to complete the biosynthesis (Probable).
  Evidence for the pathway: curator inference (PMID:33117309)
Member: O-methyltransferase pyvH, gene pyvH, UniProt A0A2V5HP22, EC 2.1.1.-
  Function: O-methyltransferase; part of the gene cluster that mediates the biosynthesis of pyranoviolin A, a pyranonigrin analog with a C-3 methoxy group (PubMed:33117309). Initially, the PKS portion of pyvA synthesizes C-10 carbon chain from 5 molecules of malonyl-CoA, which is then condensed with the thiolation (T) domain-bound glycine activated by the adenylation (A) domain (PubMed:33117309). The subsequent chain release by Dieckmann condensation (DKC) could be catalyzed by the TE domain present at the C-terminus of pyvA and/or the alpha/beta hydrolase pyvD, installing the tetramic acid moiety (Probable). The FAD-dependent monooxygenase pyvC next epoxidizes one of the olefins of the polyketide part, and the epoxide ring-opening induces the dihydro-gamma-pyrone ring formation (Probable). The cytochrome P450 monooxygeanse pyvB would be responsible for the 2 consecutive reactions, in which the dihydro-gamma-pyrone is oxidized to gamma-pyrone and C-7 is hydroxylated to yield pyranonigrin F (Probable). Finally, the O-methyltransferase pyvH methylates the C-3 hydroxy group to complete the biosynthesis (Probable).
  Evidence for the pathway: curator inference (PMID:33117309)
Member: Nonribosomal peptide synthetase ungA, gene ungA, UniProt A0A2V5H0B0, EC 6.3.2.-
  Function: Nonribosomal peptide synthetase; part of the gene cluster that mediates the biosynthesis of the unguisins, gamma-aminobutyric acid (GABA)-containing fungal cyclic heptapeptides with the amino acid sequence cyclo-(D-Ala1-D-Val2-L-Phe3-D-Val4-D-Ala5-D-Trp6-GABA7) for unguisin A and cyclo-(D-Ala1-D-Val2-L-Leu3-D-Val4-D-Ala5-D-Trp6-GABA7) for unguisin B (PubMed:36715406). UngA is the main enzyme within the cluster which condenses the 7 residues using its respective 7 modules (PubMed:36715406). The terminal condensation domain (Ct) is involved in cyclization with D-alanine and thereby releasing of unguisins A and B (PubMed:36715406). The alanine racemase ungC provides D-alanine, which is then accepted by the first adenylation domain of ungA (PubMed:36715406). Finally, the hydrolase ungD catalyzes the hydrolysis between the D-tryptophan and GABA residues of unguisins A and B to produce the corresponding linear peptides (PubMed:36715406).
  Evidence for the pathway: experimental (PMID:36715406)
Member: Alanine racemase ungC, gene ungC, UniProt A0A2V5GUR2, EC 5.1.1.1
  L-alanine = D-alanine [RHEA:20249] PMID:36715406
  Cofactors: pyridoxal 5'-phosphate
  Evidence for the pathway: experimental (PMID:36715406)
Member: Unguisins hydrolase ungD, gene ungD, UniProt A0A2V5GVB6, EC 3.4.-.-
  Function: Hydrolase; part of the gene cluster that mediates the biosynthesis of the unguisins, gamma-aminobutyric acid (GABA)-containing fungal cyclic heptapeptides with the amino acid sequence cyclo-(D-Ala1-D-Val2-L-Phe3-D-Val4-D-Ala5-D-Trp6-GABA7) for unguisin A and cyclo-(D-Ala1-D-Val2-L-Leu3-D-Val4-D-Ala5-D-Trp6-GABA7) for unguisin B (PubMed:36715406). Within the pathway, the hydrolase ungD catalyzes the hydrolysis between the D-tryptophan and GABA residues of unguisins A and B to produce the corresponding linear peptides (PubMed:36715406). The alanine racemase ungC catalyzes the interconversion of L-alanine and D-alanine, providing the D-alanine which is accepted by the first adenylation domain of the nonribosomal peptide synthetase (NRPS) ungA (PubMed:36715406). UngA is the main enzyme within the cluster which condenses the 7 residues using its respective 7 modules (PubMed:36715406). The terminal condensation domain (Ct) is involved in cyclization with D-alanine and thereby releasing of unguisins A and B (PubMed:36715406).
  Evidence for the pathway: experimental (PMID:36715406)
